Frs3 (MGI:MGI:2135965)
Organism: Mus musculus
Type: Gene Ontology causal activity model

Annotated activities:
- Frs3 has fibroblast growth factor receptor binding [sequence orthology: GO_REF:0000008]
- Frs3 acts causally upstream of or within fibroblast growth factor receptor signaling pathway [sequence orthology: GO_REF:0000008]